CCNY (Homo sapiens): relations recorded in PhosphoSitePlus

CCNY has its phosphorylation controlled by CDK14 [PMID 19648646, 20068231, 20166139, 20363803, 20686112, 22251793 and 16 more]; CDK16 [PMID 22617229, 26205494]; PRKAA1 [PMID 15302935, 18088087, 18220336, 18452278, 18578522, 18669648 and 50 more].